Transcription factor: CHD4 (chromodomain helicase DNA binding protein 4)
Species: Homo sapiens
Database: CollecTRI
Content: signed transcription factor to target gene interactions collected from curated and text-mined resources

Repressed targets (6):
- BCL11A (BCL11 transcription factor A): Pavlidis2021; PMID 23444401
- CD79A (CD79a molecule): SIGNOR, TRRUST; PMID 23071088
- HBG1 (hemoglobin subunit gamma 1): GOA; PMID 33859416
- HBG2 (hemoglobin subunit gamma 2): GOA; PMID 33859416
- KCTD16 (potassium channel tetramerization domain containing 16): IntAct (sign from the factor's usual mode); PMID 26859351
- RNF8 (ring finger protein 8): TRRUST (sign from the factor's usual mode); PMID 22531782
